Glycerolipid metabolism in Escherichia coli
Subsystem of Escherichia coli str. B substr. BL21(DE3) (BioModels MODEL2408040002), a genome-scale metabolic model of Escherichia coli. It holds 5 reactions and 7 genes.
The model assigns no subsystems; reactions are grouped by the KEGG pathway of their KEGG reaction, so a group may be only a fragment of its pathway.

1. Alcohol dehydrogenase (glycerol) (ALCD19), EC 1.1.1.21, 1.1.1.72
   D-Glyceraldehyde + H+ + NADH ⇌ Glycerol + NAD+  (cytosol)
   Genes: adhP [ECD_01436] or adhE [ECD_01215]

2. Glycerol kinase (GLYK), EC 2.7.1.30
   ATP + Glycerol → ADP + Glycerol 3-phosphate + H+  (cytosol)
   Genes: glpK [ECD_03811]

3. Glycerol-3-phosphatase (G3PT), EC 3.1.3.21
   Glycerol 3-phosphate + H2O → Glycerol + Phosphate  (cytosol)
   Genes: ybiV [ECD_00789] or umpH [ECD_00632]

4. Glycerol dehydrogenase (GLYCDx), EC 1.1.1.6
   Glycerol + NAD+ → Dihydroxyacetone + H+ + NADH  (cytosol)
   Genes: gldA [ECD_03831]

5. Glycerate kinase (GLYCK), EC 2.7.1.31
   ATP + (R)-Glycerate → 3-Phospho-D-glycerate + ADP + H+  (cytosol)
   Genes: glxK [ECD_00464]